Reaction: Oxytocin + Vasotocin VT1 receptor <-> Receptor-ligand complex (SABIO-RK)

Gallus gallus: enzyme, Q9PTN7. Source: Molecular cloning and functional characterization of a vasotocin receptor subtype that is expressed in the shell gland and brain of the domestic chicken (PMID 10611061).
  - Oxytocin + Vasotocin VT1 receptor => Receptor-ligand complex; pH 7.4; Ki(Oxytocin) 1.43e-08 ± 3.1e-09 M